Candidate Homo sapiens genes, from OCR of the figure and alias matching: PDK1, PTEN, TBK1, SRC, PTK6

Caption: PI3K-independent AKT activation in cancer. Several kinases including Ack I, IKKε, TBK1, Src, PTK6 (protein tyrosine kinase 6) can activate AKT independently of PDK1 and mTORC2. Light gray ovals imply components of the signaling pathway that are not activated or bypassed.
Paper: PI3K and AKT: Unfaithful Partners in Cancer. Seraina Faes, et al. Int J Mol Sci. 2015 Sep;16(9):21138-21152. PMC4613246, Figure 4
Pathway figure: PI3K-independent AKT activation in cancer
